Caption: Simplified schematic depicting homocysteine (Hcy) metabolism across stages of reproductive aging in women. Arrows indicate observations in the present study. Hcy was elevated in postmenopausal women and was associated with declines in estradiol. The metabolism of Hcy, a byproduct of methionine (MET) metabolism, is at the intersection of the transsulfuration and remethylation pathways. The activation of these pathways is regulated by dietary intake of methionine. The elevation of Hcy could be due to a functional reduced methionine synthase activity, secondary to reduced estradiol and/or reduced dietary intake of vitamin B12 (and possible folate), resulting in impaired (folate-dependent) Hcy remethylation to methionine. In the transsulfuration pathway, reduced cystathionine β-synthase (CBS) due to declines in estradiol and/or reduced dietary intake of vitamin B6 could impair Hcy metabolism to cystathionine and then to cysteine. Elevated cysteine, a major precursor of glutathione, could be a compensatory mechanism to increase glutathione in response to oxidative stress. Additionally, aging and/or estrogen deficiency could reduce glutathioine levels by reducing glutamate cysteine ligase (GCL). CYS, cysteine; GS, glutathione synthase; SAH, S-adenosylhomocysteine; SAM, S-adenosylmethionine.
Paper: Elevated plasma homocysteine and cysteine are associated with endothelial dysfunction across menopausal stages in healthy women. Amy C. Keller, et al. J Appl Physiol (1985). 2019 Jun 1;126(6):1533-1540. PMC6620665, F5
Pathway figure: Simplified schematic depicting homocysteine (Hcy) metabolism across stages of reproductive aging in women
